CD274
Organism: Homo sapiens
Protein name: Programmed cell death 1 ligand 1

Receptors in cell-cell communication lists:
1. PDCD1 (Programmed cell death protein 1): listed by CellChatDB (via LIANA), CellChatDB v2, CellPhoneDB (via LIANA), CellPhoneDB v5, CellTalkDB, Cellinker (via LIANA), ConnectomeDB2025, Guide to Pharmacology (via LIANA), ICELLNET (via LIANA), ICELLNET v2, LIANA consensus, LRdb, NicheNet v1, NicheNet v2, OmniPath ligrecextra, connectomeDB2020, iTALK; PD-L1 signalling; cell-cell contact; ligand-receptor; Checkpoint: B7; plasma membrane ligand; stimulation; checkpoint; PMID 23954143, 12889478, 18287011, 20587542, 29247197, 31802034, 21982860, 23417675, 12719480, 11015443, 21422170, 26602187, 12893276, 31757674, 27618663, 18841514, 26681673, 36657039
2. CD80 (T-lymphocyte activation antigen CD80): listed by Baccin 2019 (via LIANA), CellPhoneDB v5, CellTalkDB, ConnectomeDB2025, ICELLNET (via LIANA), ICELLNET v2, LIANA consensus, LRdb, NicheNet v1, NicheNet v2, connectomeDB2020; ligand-receptor; Checkpoint: B7; plasma membrane ligand; PMID 17629517, 18585785, 26927206, 20587542, 37036990
3. NCR3 (Natural cytotoxicity triggering receptor 3): listed by Cellinker (via LIANA), NicheNet v2
4. CD4 (T-cell surface glycoprotein CD4): listed by NicheNet v1; predicted
5. EPHA3 (Ephrin type-A receptor 3): listed by NicheNet v2
6. PDCD1LG2 (Programmed cell death 1 ligand 2): listed by Cellinker (via LIANA)